# EGR3
Organism: Homo sapiens
Identifier: Q06889
Protein name: Early growth response protein 3

Regulation collected from pathway and interaction resources:
Signalling regulators without a cited paper, each activates EGR3: KLF4, NFATC1, NFATC2, NFATC3 [Wang]
CREB1 (Cyclic AMP-responsive element-binding protein 1) induces transcription of EGR3 [ExTRI, NTNU.Curated; PMID 23318675]
MYC (Myc proto-oncogene protein) induces transcription of EGR3 [ARACNe-GTEx, DoRothEA-A, HTRI, HTRIdb, RegNetwork, TRED, DoRothEA confidence A; PMID 12695333]
NAB2 (NGFI-A-binding protein 2) represses transcription of EGR3 [SIGNOR; PMID 20506119]
NFATC1 (Nuclear factor of activated T-cells, cytoplasmic 1) induces transcription of EGR3 [ExTRI, FANTOM4, KEGG, TRRUST, DoRothEA confidence A; PMID 9819402]
NFATC2 (Nuclear factor of activated T-cells, cytoplasmic 2) induces transcription of EGR3 [ExTRI, FANTOM4, KEGG, TRRUST, DoRothEA confidence A; PMID 9819402]
SRF (Serum response factor) induces transcription of EGR3 [ARACNe-GTEx, ENCODE-proximal, ExTRI, HOCOMOCO, JASPAR, NTNU.Curated, Pavlidis2021, ReMap, DoRothEA confidence B; PMID 23318675]
hsa-miR-210-5p targets the mRNA of EGR3 [miRTarBase; PMID 32138690]
hsa-miR-874-3p targets the mRNA of EGR3 [miRTarBase; PMID 34038062]
Binding partners, no direction known: EGR2 [Cui2007, Wang]

Intercellular roles and location: intracellular